CBGA (cpd24739) in ModelSEED biochemistry

formula C22H31O4, charge -1, mass 360.0; SMILES CCCCCc1cc(O)c(C/C=C(\C)CCC=C(C)C)c(O)c1C(=O)[O-]; InChIKey SEEZIOZEUUMJME-FOWTUZBSSA-M

Synonyms: 3-[(2E)-3,7-dimethylocta-2,6-dien-1-yl]-2,4-dihydroxy-6-pentylbenzoate; Cannabigerolate; cannabigerolate; cannabigerolate anion; cannabigerolate(1-); cannabigerolic acid

KEGG C20406; MetaCyc CPD-7166; ChEBI 66962

Formed in:
- Geranyldiphosphate + 2,4-dihydroxy-6-pentylbenzoic acid => PPi + CBGA (rxn24478, EC 2.5.1.-, 2.5.1.102)
Consumed in:
- O2 + CBGA => H2O2 + 1-hydroxy-6,6,9-trimethyl-3-pentyl-6a,7,8,10a-tetrahydro-6H-benzo[c]chromene-2-carboxylic acid (rxn24479, EC 1.21.3.7, 1.3.3.-)
- CBGA => 2 H+ + Cannabidiolic acid (rxn24480, EC 1.3.-.-)
- O2 + CBGA <=> H2O2 + 5-hydroxy-2-methyl-2-(4-methylpent-3-enyl)-7-pentyl-chromene-6-carboxylic acid (rxn24481, EC 1.3.3.-)
- O2 + CBGA => H2O2 + Cannabidiolic acid (rxn40049, EC 1.21.3.8)
- Acceptor + CBGA <=> 5-hydroxy-2-methyl-2-(4-methylpent-3-enyl)-7-pentyl-chromene-6-carboxylic acid + Donor-H2 (rxn44382, EC 1.21.99.-)
- CBGA + Sulfur-Acceptors <=> 2 H+ + 5-hydroxy-2-methyl-2-(4-methylpent-3-enyl)-7-pentyl-chromene-6-carboxylic acid + Donor-H2 (rxn54872)